Regulon: SNF1 regulon
Species: Saccharomyces cerevisiae S288c
Database: YEASTRACT+
Systematic name: YDR477W
Product: AMP-activated serine/threonine-protein kinase catalytic subunit SNF1
Targets: 275 genes: 0 with DNA binding evidence, 275 with expression evidence, 0 with both
Sign: positive means that the factor raises the gene's expression

RT-PCR - wt vs TF mutant (indirect evidence; Galello 2017, PMID 28812308). Strain SP1. Condition: Cells grown in glucose-containing medium to an OD600 of 1. Genes positively regulated (4):
BCY1, TPK1, TPK3, TPK2

RT-PCR - wt vs TF mutant (indirect evidence; Galello 2017, PMID 28812308). Strain SP1. Condition: Cells grown in glycerol-containing medium to an OD600 of 1. Genes positively regulated (4):
BCY1, TPK1, TPK3, TPK2

RT-PCR - wt vs. TF mutant (indirect evidence; Mizuno 2020, PMID 32986716). Strain W303. Condition: SD(-N) + 6mM dithiothreitol (DTT), 25.C. Genes positively regulated (1):
ATG39

RT-PCR - wt vs. TF mutant (indirect evidence; Li 2022, PMID 35028974). Condition: YPD medium + 200mM hydroxyurea. Genes positively regulated (1):
ZWF1

Microarray analysis - WT vs TF Deletion (indirect evidence; Reimand 2010, PMID 20385592). Strain BY4741; S288C; R1158. Condition: Standard YPD conditions Dataset ewxtracted from The Longhorn Array Database (LAD). Transcription factor gene deletion. Genes positively regulated (207):
YBR089W, OPY1, ATG42, APD1, EHT1, TSC10, PHO89, PGS1, GGC1, CDC53, PCL2, YFH1, ARP2, BMH2, KIN1, INO2, HMO1, YDR209C, DPP1, GIC2, SNF1, CHO1, SMB1, YER079W, AVT6,
YER152C, OXA1, GAT1, MDJ1, HIS2, QCR6, RET2, SNF4, TOS8, MMS2, HNM1, LEU1, UGA1, VMA7, THG1, SCM4, YGR079W, PIL1, CLB1, TIM13, YGR219W, CWC22, ERG11, ARG4, MSC7,
COX6, FYV4, HTD2, YCK1, CRP1, RPN10, BAT1, YHR214W, YHR214W-A, AYR1, HIS5, NUP159, POR2, LYS12, ARC15, GVP36, DOT5, PRI1, DSN1, YIR016W, LYS1, HYR1, ERG20, IDS2, CTK2,
COX16, BNA1, CYC1, NNF1, BAT2, ADD66, YKL153W, SHE2, OAC1, MDH1, YKL069W, YNK1, YKL066W, MDM35, MMO1, PHD1, YKL030W, CAP1, CCP1, COX12, MLO50, SHM2, SIC1, CKI1, TOS4,
COA4, ERF2, LCB5, DCS1, COQ11, YLR294C, ACO1, EST2, ILV5, ATG33, VPS38, REH1, COX8, VMA6, GTR1, COQ5, YOX1, YPT7, MIX17, EIS1, MSN2, ARG7, MOT3, ABF2, ADH3,
AIP1, YMR099C, ADE17, SIP5, FDO1, DDR48, YMR173W-A, ADD37, GCV2, CLN1, ORA1, COX7, DSK2, LCB1, LIP1, PRE5, YMR321C, KRE1, RFA2, SKP2, STB1, TOS6, PCL1, NNR1, RHO5,
NSG2, DMA2, CYB5, OCA1, RAS2, RHO2, YNL089C, COX5A, RCF2, CPR8, ARC35, RSM19, COQ2, YNR042W, MCH4, YOL118C, ATG19, TOS7, WHI2, CYT1, MSA1, LPX1, LAS17, HIS3, WTM1,
DGA1, MUM3, MBF1, FAA1, FRT1, SCD5, SOG2, SNX3, SCP1, MDL2, CLN2, VIK1, YAH1, TPK2, CUP9, SVS1, GIP3, TIM50, ALD6, PHO85, SWI1, LSP1, TIP41, ISA2, HOS1,
KRE6, YAR064W, YAR068W, PIN4, ETR1, PRY1, YBR219C

Microarray analysis - WT vs TF Deletion (indirect evidence; Reimand 2010, PMID 20385592). Strain BY4741; S288C; R1158. Condition: Standard YPD conditions Dataset ewxtracted from The Longhorn Array Database (LAD). Transcription factor gene deletion. Genes negatively regulated (63):
MAL31, SED4, SOL2, SRF1, STP4, HXT7, HXT6, HXT3, SPC110, MIG3, MEI4, FCY21, UBP9, RPO41, YFL015C, YPS5, OLE1, YGR176W, ATF2, MPC3, MAL11, HXT1, HXT5, IMA3, UBP11,
MMP1, RRT7, GAL2, YLR122C, YLR255C, RSO55, YLR297W, YLR416C, TAF8, GSF2, SPO20, MSS1, RCH1, YMR103C, YPK2, SPG4, YMR181C, RGM1, RCE1, TDA1, MPF1, EFM6, HXT11, HPF1, YGK3,
IZH4, IZH2, YPL278C, GAL4, ATG29, ODC1, SUR1, ECM23, RRP12, GPI18, REG2, YIL171W, HXT12
